Pathway figure: Vitamin K affects muscle health through vitamin K-dependent carboxylated proteins
Paper: Vitamin K and muscle health: mechanisms and clinical perspectives in sarcopenia and beyond: narrative review. Xiaoyu Ran, et al. Front Nutr. 2026 Feb 26;13(NA). PMC12979126, F1
Text mining of the figure suggests these Homo sapiens genes: GPRC6A, GAS6, MGP, BMP2, AXL, SIRT1

Caption: Vitamin K affects muscle health through vitamin K-dependent carboxylated proteins. OCN, osteocalcin; GPRC6A, G protein-coupled receptor class C group 6 member A; MyHC, myosin heavy chain; MGP, matrix Gla protein; BMP-2, bone morphogenetic protein 2; VEGFR-2, vascular endothelial growth factor receptor 2; Gas6, growth arrest–specific 6; SIRT1, sirtuin 1; Wnt/β-catenin, Wnt/beta-catenin signaling pathway; MAPK/ERK1/2, mitogen-activated protein kinase/extracellular signal-regulated kinase 1/2; PI3K/Akt, phosphatidylinositol 3-kinase/protein kinase B; VSMCs, vascular smooth muscle cells; UPS, ubiquitin-proteasome system. This figure was created with BioRender.com
